# KLHL7 (kelch like family member 7)

Organism: Homo sapiens
Source: UbiBrowser, known E3 ligase substrates

E3 family: BTB_3

Substrates (2):
- RASA2 (RAS p21 protein activator 2): Upregulation of KLHL7 by growth factors promotes K48-linked polyubiquitination of RASA2 for degradation via the proteasomal pathway.; PMID 37378318
- TUT1 (terminal uridylyl transferase 1, U6 snRNA-specific): In this study, we report that KLHL7 increases terminal uridylyl transferase 1 (TUT1) ubiquitination involved in nucleolar integrity; PMID 29032201
